Organism: Brachyspira hyodysenteriae (strain ATCC 49526 / WA1)

Sub-pathway: L-valine from pyruvate
Step 2 of 4: Ketol-acid reductoisomerase (NADP(+)), gene ilvC (BHWA1_01045), UniProt C0R090, EC 1.1.1.86
  (2R)-2,3-dihydroxy-3-methylbutanoate + NADP(+) = (2S)-2-acetolactate + NADPH + H(+) [RHEA:22068]
  (2R,3R)-2,3-dihydroxy-3-methylpentanoate + NADP(+) = (S)-2-ethyl-2-hydroxy-3-oxobutanoate + NADPH + H(+) [RHEA:13493]
  Cofactors: Mg(2+)
  Evidence for the pathway: by sequence model

Pathway: L-valine biosynthesis (amino-acid biosynthesis) in Brachyspira hyodysenteriae (strain ATCC 49526 / WA1).
